SLC25A11: innate immunity interactions
Curated in InnateDB. Organism: Homo sapiens.

ADRB2 physically associates with SLC25A11 (physical association). coimmunoprecipitation, epithelial cell, embryonic kidney cell line, PMID 23798571
BMI1 physically associates with SLC25A11 (physical association). coimmunoprecipitation, epithelial cell, prostate gland, PMID 24457600
RNF2 (RING1B) physically associates with SLC25A11 (physical association). anti bait coimmunoprecipitation, epithelial cell, prostate gland, PMID 24457600
SUZ12 physically associates with SLC25A11 (physical association). anti bait coimmunoprecipitation, epithelial cell, prostate gland, PMID 24457600